Reaction: C00504_biomass (MNXM496874) = folate (MNXM617)
Not balanced or not checked.
Compounds:
- C00504_biomass (MNXM496874; seedM:cpd29933)
- folate (MNXM617; chebi:62501), C19H17N7O6, charge -2, SMILES NC1=NC2=C(N=C(CNC3=CC=C(C(=O)N[C@@H](CCC(=O)[O-])C(=O)[O-])C=C3)C=N2)C(=O)N1

The same reaction in each source database:
- ModelSEED: Folate = C00504_biomass

Names: V0001

Source identifiers: ModelSEED rxn31737
MetaNetX MNXR180041
